SR 59104A
Homo sapiens, Comparative Toxicogenomics Database, MeSH C114929

Interactions in context:
- SR 59104A binds to and results in increased activity of ADRB3 protein (PMID 10952688)
